Ortholog: cation-transporting P-type ATPase 13A2
KEGG ortholog K13526
Symbol: ATP13A2
EC: 7.2.2.-

## Diseases
  Parkinson disease (H00057)
  Neuronal ceroid lipofuscinosis (H00149)
  Hereditary spastic paraplegia (H00266)
  Parkinsonian syndrome (H01600)
  Kufor-Rakeb syndrome (H02207)

## Functional classification
  KEGG Orthology (KO) > Brite Hierarchies > Protein families: genetic information processing > Membrane trafficking
  Membrane trafficking > Endosome - Lysosome transport > Others > Lysosomal membrane proteins

## Genes in model organisms
  Homo sapiens (human): ATP13A2
  Mus musculus (house mouse): Atp13a2
  Caenorhabditis elegans (nematode): catp-5, catp-6, catp-7
  Saccharomyces cerevisiae (budding yeast): YPK9
  Rattus norvegicus (rat): Atp13a2
  Danio rerio (zebrafish): atp13a2
  Schizosaccharomyces pombe (fission yeast): SPOM_SPCC1672.11C, cta5

## Cross-references
  COG: COG0474
  GO: 0019829
  TC: 3.A.3.10

## References
  Ramonet D et al. PARK9-associated ATP13A2 localizes to intracellular acidic vesicles and regulates cation homeostasis and neuronal integrity. Hum Mol Genet 21:1725-43 (2012) doi:10.1093/hmg/ddr606
